Pathway: pyridoxine 5'-phosphate biosynthesis
Organism: Brucella anthropi (strain ATCC 49188 / DSM 6882 / CCUG 24695 / JCM 21032 / LMG 3331 / NBRC 15819 / NCTC 12168 / Alc 37) (Ochrobactrum anthropi)

Class: Cofactor biosynthesis

Sub-pathway: pyridoxine 5'-phosphate from D-erythrose 4-phosphate
Step 5 of 5: Pyridoxine 5'-phosphate synthase, gene pdxJ (Oant_1810), UniProt A6WZX2, EC 2.6.99.2
  3-amino-2-oxopropyl phosphate + 1-deoxy-D-xylulose 5-phosphate = pyridoxine 5'-phosphate + phosphate + 2 H2O + H(+) [RHEA:15265]
  Location: Cytoplasm
  Evidence for the pathway: by sequence model
